Pathway: isopentenyl diphosphate biosynthesis via DXP pathway
Organism: Proteus mirabilis (strain HI4320)

Class: Isoprenoid biosynthesis

Sub-pathway: isopentenyl diphosphate from 1-deoxy-D-xylulose 5-phosphate
Step 1 of 6: 1-deoxy-D-xylulose 5-phosphate reductoisomerase, gene dxr (PMI2281), UniProt B4F2C9, EC 1.1.1.267
  1-deoxy-D-xylulose 5-phosphate + NADPH + H(+) => 2-C-methyl-D-erythritol 4-phosphate + NADP(+) [RHEA:13717]
  Cofactors: Mg(2+), Mn(2+)
  Evidence for the pathway: by sequence model
Step 3 of 6: 4-diphosphocytidyl-2-C-methyl-D-erythritol kinase, gene ispE (PMI1084), UniProt B4EVR4, EC 2.7.1.148
  4-CDP-2-C-methyl-D-erythritol + ATP = 4-CDP-2-C-methyl-D-erythritol 2-phosphate + ADP + H(+) [RHEA:18437]
  Evidence for the pathway: by sequence model
Step 4 of 6: 2-C-methyl-D-erythritol 2,4-cyclodiphosphate synthase, gene ispF (PMI2241), UniProt B4F226, EC 4.6.1.12
  4-CDP-2-C-methyl-D-erythritol 2-phosphate = 2-C-methyl-D-erythritol 2,4-cyclic diphosphate + CMP [RHEA:23864]
  Cofactors: a divalent metal cation
  Function: Involved in the biosynthesis of isopentenyl diphosphate (IPP) and dimethylallyl diphosphate (DMAPP), two major building blocks of isoprenoid compounds. Catalyzes the conversion of 4-diphosphocytidyl-2-C-methyl-D-erythritol 2-phosphate (CDP-ME2P) to 2-C-methyl-D-erythritol 2,4-cyclodiphosphate (ME-CPP) with a corresponding release of cytidine 5-monophosphate (CMP).
  Evidence for the pathway: by sequence model
Step 5 of 6: 4-hydroxy-3-methylbut-2-en-1-yl diphosphate synthase (flavodoxin), gene ispG (PMI1845), UniProt B4EZT3, EC 1.17.7.3
  (2E)-4-hydroxy-3-methylbut-2-enyl diphosphate + oxidized [flavodoxin] + H2O + 2 H(+) = 2-C-methyl-D-erythritol 2,4-cyclic diphosphate + reduced [flavodoxin] [RHEA:43604]
  Cofactors: [4Fe-4S] cluster
  Function: Converts 2C-methyl-D-erythritol 2,4-cyclodiphosphate (ME-2,4cPP) into 1-hydroxy-2-methyl-2-(E)-butenyl 4-diphosphate.
  Evidence for the pathway: by sequence model
Step 6 of 6: 4-hydroxy-3-methylbut-2-enyl diphosphate reductase, gene ispH (PMI0018), UniProt B4F2T8, EC 1.17.7.4
  isopentenyl diphosphate + 2 oxidized [2Fe-2S]-[ferredoxin] + H2O = (2E)-4-hydroxy-3-methylbut-2-enyl diphosphate + 2 reduced [2Fe-2S]-[ferredoxin] + 2 H(+) [RHEA:24488]
  dimethylallyl diphosphate + 2 oxidized [2Fe-2S]-[ferredoxin] + H2O = (2E)-4-hydroxy-3-methylbut-2-enyl diphosphate + 2 reduced [2Fe-2S]-[ferredoxin] + 2 H(+) [RHEA:24825]
  Cofactors: [4Fe-4S] cluster
  Evidence for the pathway: by sequence model
